a short-chain (3S)-3-hydroxyacyl-CoA + NAD(+) = a short-chain 3-oxoacyl-CoA + NADH + H(+)
Rhea reaction RHEA:78923

Left side:
- a short-chain (3S)-3-hydroxyacyl-CoA [short-chain (3S)-hydroxy fatty acyl-CoA(4−)]: CHEBI:136760; formula C24H35N7O18P3SR, charge -4; SMILES *[C@H](O)CC(=O)SCCNC(=O)CCNC(=O)[C@H](O)C(C)(C)COP(=O)([O-])OP(=O)([O-])OC[C@H]1O[C@@H](n2cnc3c(N)ncnc32)[C@H](O)[C@@H]1OP(=O)([O-])[O-]
- NAD(+) [NAD(1−)]: CHEBI:57540; formula C21H26N7O14P2, charge -1; SMILES NC(=O)c1ccc[n+]([C@@H]2O[C@H](COP(=O)([O-])OP(=O)([O-])OC[C@H]3O[C@@H](n4cnc5c(N)ncnc54)[C@H](O)[C@@H]3O)[C@@H](O)[C@H]2O)c1
Right side:
- a short-chain 3-oxoacyl-CoA [short-chain 3-oxoacyl-CoA(4−)]: CHEBI:229605; formula C24H33N7O18P3SR, charge -4; SMILES *C(=O)CC(=O)SCCNC(=O)CCNC(=O)[C@H](O)C(C)(C)COP(=O)([O-])OP(=O)([O-])OC[C@H]1O[C@@H](n2cnc3c(N)ncnc32)[C@H](O)[C@@H]1OP(=O)([O-])[O-]
- NADH [NADH(2−)]: CHEBI:57945; formula C21H27N7O14P2, charge -2; SMILES NC(=O)C1=CN([C@@H]2O[C@H](COP(=O)([O-])OP(=O)([O-])OC[C@H]3O[C@@H](n4cnc5c(N)ncnc54)[C@H](O)[C@@H]3O)[C@@H](O)[C@H]2O)C=CC1
- H(+) [hydron]: CHEBI:15378; formula H, charge 1; SMILES [H+]
Reaction SMILES (left to right): *[C@H](O)CC(=O)SCCNC(=O)CCNC(=O)[C@H](O)C(C)(C)COP(=O)([O-])OP(=O)([O-])OC[C@H]1O[C@@H](N2C=NC3=C2N=CN=C3N)[C@H](O)[C@@H]1OP(=O)([O-])[O-].NC(=O)C1=CC=C[N+]([C@@H]2O[C@H](COP(=O)([O-])OP(=O)([O-])OC[C@H]3O[C@@H](N4C=NC5=C4N=CN=C5N)[C@H](O)[C@@H]3O)[C@@H](O)[C@H]2O)=C1>>*C(=O)CC(=O)SCCNC(=O)CCNC(=O)[C@H](O)C(C)(C)COP(=O)([O-])OP(=O)([O-])OC[C@H]1O[C@@H](N2C=NC3=C2N=CN=C3N)[C@H](O)[C@@H]1OP(=O)([O-])[O-].NC(=O)C1=CN([C@@H]2O[C@H](COP(=O)([O-])OP(=O)([O-])OC[C@H]3O[C@@H](N4C=NC5=C4N=CN=C5N)[C@H](O)[C@@H]3O)[C@@H](O)[C@H]2O)C=CC1.[H+]
Status: approved, chemically balanced.
Gene Ontology function: GO:0003857 (3S)-3-hydroxyacyl-CoA dehydrogenase (NAD+) activity
Comment: Parent reaction
Specific form of: a (3S)-3-hydroxyacyl-CoA + NAD(+) = a 3-oxoacyl-CoA + NADH + H(+) (RHEA:22432)
General form of 1 reaction(s):
- (3S)-3-hydroxybutanoyl-CoA + NAD(+) = acetoacetyl-CoA + NADH + H(+) (RHEA:30799)
